Caption: Systems-level model of multi-compartment inflammatory signaling during triple herpesvirus latency. This schematic illustrates a proposed conceptual framework derived from convergent mechanistic and clinical evidence showing how concurrent latency of herpes simplex virus (HSV), Epstein–Barr virus (EBV), and cytomegalovirus (CMV) could generate a distributed inflammatory architecture across neuroimmune, lymphoid, and myeloid compartments. Because few studies have directly measured triple latency in the same individuals, this model should be interpreted as a hypothetical integrative scenario rather than a proven biological sequence. HSV (purple), EBV (green), and CMV (mustard) persist in distinct latency niches—sensory neurons, memory B cells, and myeloid/endothelial cells—where episodic or subclinical reactivation produces intermittent immune signaling. HSV latency promotes microglial priming and neuroinflammatory signaling; EBV latency drives interferon/CXCL10-mediated lymphoid activation and autoimmune skewing; and CMV persistence induces T-cell exhaustion and immunosenescence. Cross-compartment crosstalk may reinforce inflammatory signaling, including CMV-driven immune aging, facilitating EBV reactivation, EBV-derived cytokines sensitizing neural pathways, and HSV-associated neuroimmune activation, enhancing systemic antigen presentation. Convergent activation of the COX-2/PGE2 axis may further amplify cytokine signaling and neuroinflammation, linking spatially distributed viral reservoirs to shared outcomes such as chronic pain, fatigue, autoimmunity, frailty, and cognitive vulnerability. Potential counter-regulatory or inhibitory interactions between these pathways may also occur; however, they remain insufficiently characterized. The model illustrates how distinct latency niches may collectively contribute to systemic inflammatory load even in the absence of overt viral symptoms. Arrows indicate the direction of signaling, cross-compartment interactions, and feed-forward amplification within the distributed inflammatory network. Circular arrows represent self-reinforcing feedback loops. Upward (↑) arrows denote increased expression, activity, or sensitivity. Schematic generated from author-developed prompts using the FigureLabs AI platform (https://www.figurelabs.ai/, accessed on 21 March 2026) and curated by the author
Paper: Triple Latency as a Driver of Chronic Inflammation: An Integrative View of HSV, EBV, and CMV Persistence in Immunocompetent Hosts. Maria E. Ramos-Nino, et al. Clin Pract. 2026 Apr;16(4). PMC13115291, F4
Pathway figure: Systems-level model of multi-compartment inflammatory signaling during triple herpesvirus latency
